L-fucoses (cpd36554) in ModelSEED biochemistry

formula C6H12O5, charge 0; SMILES C[C@H](O)[C@@H](O)[C@@H](O)[C@H](O)C=O; InChIKey PNNNRSAQSRJVSB-KCDKBNATSA-N

Synonyms: 6-deoxy-L-galactose; L-galactomethylose

MetaCyc L-fucoses

Formed in:
- H+ [outside] + L-fucoses [outside] <=> H+ [inside] + L-fucoses [inside] (rxn48214)